Cefepime (USAN/INN)
KEGG drug D02376

## Properties
Formula: C19H24N6O5S2
Exact mass: 480.1250
Mol weight: 480.57

## Efficacy
Antibacterial, Cell wall biosynthesis inhibitor

## Targets
penicillin binding protein

## Pathways of the targets
Peptidoglycan biosynthesis (ko00550)

## Class
Antibacterial
DG01710  beta-Lactam antibiotic
DG01714  Cephalosporin skeleton group
DG01488  Cephem
DG01777  Fourth-generation cephalosporin
DG01804  Oxyimino beta-lactam

## Classification
Anatomical Therapeutic Chemical (ATC) classification > J ANTIINFECTIVES FOR SYSTEMIC USE > J01 ANTIBACTERIALS FOR SYSTEMIC USE > J01D OTHER BETA-LACTAM ANTIBACTERIALS > J01DE Fourth-generation cephalosporins > J01DE01 Cefepime
Drug groups > Antibacterial > DG01710  beta-Lactam antibiotic > DG01714  Cephalosporin skeleton group > DG01488  Cephem > DG00586  Cefepime
Drug groups > Antibacterial > DG01777  Fourth-generation cephalosporin > DG00586  Cefepime
Drug groups > Antibacterial > DG01804  Oxyimino beta-lactam > DG00586  Cefepime
Antimicrobials > Antibacterials > Cell wall biosynthesis inhibitor, beta-lactam > Fourth-generation cephalosporin

## Comment
Same as: C08111
ATC code: J01DE01
Chemical structure group: DG00586
Product (DG00586): D01157<JP/US>

## Cross-references
CAS: 88040-23-7
PubChem: 7849435
ChEBI: 478164
PDB-CCD: 9WT[PDBj]
LigandBox: D02376
J-GLOBAL: J39.157C
